Possible Homo sapiens genes, matched automatically to the figure's text: NANOG, BMP4, DNMT1

Caption: Figure 1. Schematization of the potential signaling pathways that Oct4 and Nanog mediate to regulate self-renewal and differentiation of human ESCs and MSCs. (A) In human ESCs, Oct4 inhibits the BMP4 signaling pathway, which activates mesoderm and extraembryonic ectoderm/endoderm differentiation, while Nanog acts as a repressor of neural crest and neuroectoderm lineage. (B) In human MSCs, Oct4 and Nanog cooperatively induce Dnmt1 expression, which leads to DNA methylation and suppression of p16, p21, developmental markers and lineage genes, thereby promoting proliferation and maintaining undifferentiated states.
Paper: Functional roles of pluripotency transcription factors in mesenchymal stem cells. Chih-Chien Tsai, et al. Cell Cycle. 2012 Oct 15;11(20):3711-3712. PMC3495805, F1
Pathway figure: Functional roles of pluripotency transcription factors in mesenchymal stem cells
